Ortholog: cobalt/nickel-transporting P-type ATPase D
KEGG ortholog K12951
Symbol: ctpD
EC: 7.2.2.-

## Functional classification
  KEGG Orthology (KO) > Not Included in Pathway or Brite > Unclassified: metabolism > Enzymes with EC numbers

## Genes in model organisms
  Arabidopsis thaliana (thale cress): AT2G32415
  Oryza sativa japonica (Japanese rice): 107275761
  Mycobacterium tuberculosis H37Rv: ctpD

## Cross-references
  COG: COG2217
  GO: 0019829
  TC: 3.A.3

## References
  Raimunda D et al. Differential roles for the Co(2+) /Ni(2+) transporting ATPases, CtpD and CtpJ, in Mycobacterium tuberculosis virulence. Mol Microbiol 91:185-97 (2014) doi:10.1111/mmi.12454
  Raimunda D et al. Role in metal homeostasis of CtpD, a Co(2)(+) transporting P(1B4)-ATPase of Mycobacterium smegmatis. Mol Microbiol 84:1139-49 (2012) doi:10.1111/j.1365-2958.2012.08082.x
